EC 2.5.1.138: coumarin 8-geranyltransferase

Reaction catalysed:
- umbelliferone + (2E)-geranyl diphosphate = 8-geranylumbelliferone + diphosphate
- esculetin + (2E)-geranyl diphosphate = 8-geranylesculetin + diphosphate
Comments:
- The enzyme, characterized from the plant Citrus limon, is specific for geranyl diphosphate as a prenyl donor.
- It also has low activity with the coumarins 5,7-dihydroxycoumarin and 5-methoxy-7-hydroxycoumarin.
Class: Transferases (EC 2.-.-.-) > Transferring alkyl or aryl groups, other than methyl groups (EC 2.5.-.-) > Transferring alkyl or aryl groups, other than methyl groups (EC 2.5.1.-)
Rhea reactions: umbelliferone + (2E)-geranyl diphosphate = 8-geranylumbelliferone + diphosphate (RHEA:51860); esculetin + (2E)-geranyl diphosphate = 8-geranylesculetin + diphosphate (RHEA:51864)
Cofactors recorded on its proteins: Mg(2+) (2)

Swiss-Prot proteins (2 in 1 organisms):
- Citrus limon (Lemon) (Citrus medica var. limon): ClPT1 (A0A077K8G3), Cl-PT1b (A0A077K9K6)
